Operon: sugE
Species: Escherichia coli K-12 MG1655
Database: RegulonDB 14.5
Location: 4376875-4377192, forward strand
Promoter sequences: the transcription start is the capital letter

Genes in order:
1. gdx (b4148): guanidinium exporter

Transcription units:
- gdx, from promoter sugEp, start -81 from gdx, sequence gttttttctgcgatagtcacaaaggtaatagttgaaattcccctgccacctggcaaaataTccgttcaaccatcagctttg. Unrated evidence, PMID 8096175.
